# SURF4
Organism: Homo sapiens

Complexes listed under this subunit:
- SPG33-SURF4 complex: SURF4, ZFYVE27 [CORUM; PMID 21976701]